ClC2-IClamp-Prescott.ode (SBML model, repository matthiaskoenig/sbmlutils)

XPP model
This model was converted from XPP ode format to SBML using sbmlutils-0.1.5a6.
# ClC2-IClamp-Prescott # Written by Steve Prescott, 2012 # from Ratte and Prescott (ClC-2 channels regulate neuronal excitability, not intracellular chloride levels. J Neurosci 2011; 31: 15838-15843) # This is the code for Current clamp simulations # Designed for XPPAUT
dv/dt = (Idc+I1(t)+I2(t)-gna*minf(V)*(V-Vna)-gk*w*(V-VK)-gl*(V-Vl)-(gexc*enorm+gexc_avg)*erect*(0+onexc(t)+offexc(t))*(V-Vexc)-(ginh_avg+ginh*inorm)*irect*(0+oninh(t)+offinh(t))*(V-Vgaba)-gclc*p*(V-Vcl)-gadapt*y*(V-Vk))/cap dw/dt = phi*(winf(V)-w)/tauw(V)
V(0)=-70 w(0)=0.000025 minf(v)=.5*(1+tanh((v-v1)/v2)) winf(v)=.5*(1+tanh((v-v3)/v4)) tauw(v)=1/cosh((v-v3)/(2*v4)) param vk=-90,vl=-70,vna=45 param gk=20,gl=1,gna=20 param v1=-1.2,v2=18 # v1 and v2 correspond to beta_m and gamma_m in paper param v3=-9,v4=10 # v3 and v4 correspond to beta_w and gamma_w in paper param phi=.25,cap=2
# ClC-2
# parameters based on Staley 94 J Neurophysiol paper # voltage-dependence is relative to Ecl, which is how you get rectification dp/dt = (pinf(V)-p)/taup pinf(V)=1/(1+exp((vcl-betap-v)/gammap)) param betap=15, gammap=-14 # v1/2 (i.e. betap) and vslope (gammaP) taken from Staley 94, tau is an estimate from that same paper. param taup=300 # estimate (slow) tau from Zuniga et al. 2004 J Physiol, at body temp (which is what Staley used in 94) p(0)=0 # instead of using original rectification strategy, you can get simple rectification with the following param # betap=0 (centers curve on vcl), gammap=-0.0001 (makes the curve very steep), taup=0.1 (makes activation instantaneous) aux Iclc2 = gclc*p*(V-Vcl) param gclc=0
# SYNAPTIC EXCITATION
# Here is the first WIENER VARIABLE... gives Ornstein-Uhlenbeck process for synaptic excitation wiener nz1 aux gexc_=(gexc*enorm+gexc_avg)*erect*(0+onexc(t)+offexc(t)) dgexc/dt=-gexc/tau_exc+scale_exc*nz1 # enorm makes noise amplitude independent of autocorrelatio time tau_exc enorm=sqrt(2/tau_exc) # erect prevents negative conductance erect=heav((gexc*enorm+gexc_avg)>0) par scale_exc=0.1 par tau_exc=2 par gexc_avg=0.4 param vexc=0 # Next three lines let you turn synaptic excitaion on and off onexc(t)=heav(t>=tstart_exc)*1 offexc(t)=heav(t>(tstart_exc+t_run_exc))*(-1) param tstart_exc=0,t_run_exc=100000 # currently set to be on throughout simulation
# SYNAPTIC INHIBITION
# Here is the second WIENER VARIABLE... gives Ornstein-Uhlenbeck process for synaptic inhibition wiener nz2 aux ginh_=(ginh*inorm+ginh_avg)*irect*(0+oninh(t)+offinh(t)) dginh/dt=-ginh/tau_inh+scale_inh*nz2 inorm=sqrt(2/tau_inh) irect=heav((ginh*inorm+ginh_avg)>0) par scale_inh=0.1 par tau_inh=10 par ginh_avg=1 # See below for reversal potentials associated with chloride oninh(t)=heav(t>=tst_oninh)*1 offinh(t)=heav(t>(tst_oninh+t_r_offinh))*(-1) param tst_oninh=0,t_r_offinh=100000 # currently set to be on throughout simulation
# CURRENT INJECTION
param idc=0 # if you want time-dependent stim, turn on with I1 and off with I2 I1(t)=heav(t>=t_start)*I_stim1 I2(t)=heav(t>(t_start+t_run))*(-I_stim1) param I_stim1=0,t_start=0,t_run=100000
# CHLORIDE HANDLING
# GHK equation, where 4 is for ratio of Cl to bicarb flux Vgaba = 1000*R*Tem/F*ln((4*cli+bicarb*11.8)/(4*clo+bicarb*25)) # bicarb can be set to 1 or 0 to include or exclude bicarbonate component param bicarb=1
# Nernst equations vbicarb = 1000*R*Tem/F*ln((bicarb*11.8)/(bicarb*25)) Vcl = 1000*R*Tem/F*ln(cli/clo) aux vcl_=vcl aux vgaba_=vgaba
param F=96485, R=8.3, Tem=310 param clo=120 cli(0)=6
x = (Vbicarb-Vgaba)/(Vbicarb-Vcl) # based on ginh(v-vgaba) = x*ginh(v-vcl) + (1-x)ginh(v-vbicarb), re-arrange to find x, which apportions to current (ion flux) attributable to each ion species aux x_ = x
# Next line updates intracellular chloride concentration, but does not include intracellular dialysis from recording pipette (see voltage clamp code for that mechanism) dcli/dt = SAvol*((ginh*inorm+ginh_avg)*irect*x*(0+oninh(t)+offinh(t))*(v-Vcl)+gkcc2*(Vk-Vcl)+gclc*p*(V-Vcl))/F # note for gaba current that driving force is calculated as v-Vcl and is multiplied by x in order to isolate chloride component of the total current.
param gkcc2=.7 aux Ikcc2 = gkcc2*(Vk-Vcl) # Note that kcc2 does not appear in current balance equation because it is electroneutral (i.e. Cl and K flux cancel each other out) # if I wanted to simulate Cl loading, put gkcc2, gna, gk to 0 (blocked) and give strong gexc, could set r and shape to test in "dendrite" - akin to Brumback and Staley 2008 expt method
# SHAPE
# for sphere: vol=(4/3)*pi*(ra^3), SA=4*pi*(ra^2), SA/vol=3/ra # for a cylinder: vol=pi*h*(ra^2), SA=2*pi*ra*(ra+h), SA/vol=(2/ra)+(2/h) -> Sa/vol=2/ra if you exlclude ends...assume it is connected to adjoining cylinders # Therefore, shape = 3 for sphere; =2 for cylinder without ends param shape=3 !SAvol=shape/(10*ra) # note because of units, factor of 10 is applied to denominator (convert mm to cm to get cm^3 for dealing with volumes) # Radius now specified in mm, 6.3 microns ->0.0063 mm, param ra=.0063 # this radius gives surface area (of sphere) of 5x10^-6 cm^2 # Adjust to simulate cylindrical dendrite
# AHP current
# from Prescott and Sejnowski (J Neurosci 2008) # note that adaptation was not included in most simulations dy/dt = (1/(1+exp(-(V+betay)/gammay))-y)/tauy param betay=0,gammay=5 param tauy=100 param gadapt=3 y(0)=0
# PRACTICAL DETAILS FOR XPP
@ total=20000,dt=.1,xlo=-100,xhi=60,ylo=-.125,yhi=.6,xp=v,yp=w @ meth=Euler # ALWAYS USE EULER METHOD WITH NOISE PROCESSES @ dsmin=1e-5,dsmax=.1,parmin=0,parmax=80, autoxmin=0,autoxmax=80,autoymin=-80,autoymax=40 @ MAXSTOR=1000000
done
This file has been produced by sbmlutils.
Copyright © 2017 Matthias Koenig
Redistribution and use of any part of this model, with or without modification, are permitted provided that the following conditions are met:
Redistributions of this SBML file must retain the above copyright notice, this list of conditions and the following disclaimer.
Redistributions in a different form must reproduce the above copyright notice, this list of conditions and the following disclaimer in the documentation and/or other materials provided with the distribution.


Rules and equations
- d(v)/dt = (idc + i1(t, i_stim1, t_start) + i2(t, i_stim1, t_run, t_start) - gna * minf(v, v1, v2) * (v - vna) - gk * w * (v - vk) - gl * (v - vl) - (gexc * enorm + gexc_avg) * erect * (0 + onexc(t, tstart_exc) + offexc(t, t_run_exc, tstart_exc)) * (v - vexc) - (ginh_avg + ginh * inorm) * irect * (0 + oninh(t, tst_oninh) + offinh(t, t_r_offinh, tst_oninh)) * (v - vgaba) - gclc * p * (v - vcl) - gadapt * y * (v - vk)) / cap
- d(w)/dt = phi * (winf(v, v3, v4) - w) / tauw(v, v3, v4)
- d(p)/dt = (pinf(v, betap, gammap, vcl) - p) / taup
- d(gexc)/dt = (-gexc) / tau_exc + scale_exc * nz1
- d(ginh)/dt = (-ginh) / tau_inh + scale_inh * nz2
- d(cli)/dt = savol * ((ginh * inorm + ginh_avg) * irect * x * (0 + oninh(t, tst_oninh) + offinh(t, t_r_offinh, tst_oninh)) * (v - vcl) + gkcc2 * (vk - vcl) + gclc * p * (v - vcl)) / f
- d(y)/dt = (1 / (1 + exp((-(v + betay)) / gammay)) - y) / tauy
- iclc2 = gclc * p * (v - vcl)
- gexc_ = (gexc * enorm + gexc_avg) * erect * (0 + onexc(t, tstart_exc) + offexc(t, t_run_exc, tstart_exc))
- enorm = sqrt(2 / tau_exc)
- erect = heav(gexc * enorm + gexc_avg > 0)
- ginh_ = (ginh * inorm + ginh_avg) * irect * (0 + oninh(t, tst_oninh) + offinh(t, t_r_offinh, tst_oninh))
- inorm = sqrt(2 / tau_inh)
- irect = heav(ginh * inorm + ginh_avg > 0)
- vgaba = 1000 * r * tem / f * ln((4 * cli + bicarb * 11.8) / (4 * clo + bicarb * 25))
- vbicarb = 1000 * r * tem / f * ln(bicarb * 11.8 / (bicarb * 25))
- vcl = 1000 * r * tem / f * ln(cli / clo)
- vcl_ = vcl
- vgaba_ = vgaba
- x = (vbicarb - vgaba) / (vbicarb - vcl)
- x_ = x
- ikcc2 = gkcc2 * (vk - vcl)
- (variable not named in the file) = shape / (10 * ra)
- t = time

Functions
- max(x, y) = {x if x > y; otherwise y}
- min(x, y) = {x if x < y; otherwise y}
- heav(x) = {0 if x < 0; 0.5 if x = 0; 1 if x > 0; otherwise 0}
- mod(x, y) = {x - y * ceiling(x / y) if x < 0 xor y < 0; otherwise x - y * floor(x / y)}
- minf(v, v1, v2) = 0.5 * (1 + tanh((v - v1) / v2))
- winf(v, v3, v4) = 0.5 * (1 + tanh((v - v3) / v4))
- tauw(v, v3, v4) = 1 / cosh((v - v3) / (2 * v4))
- pinf(v, betap, gammap, vcl) = 1 / (1 + exp((vcl - betap - v) / gammap))
- onexc(t, tstart_exc) = heav(t >= tstart_exc) * 1
- offexc(t, t_run_exc, tstart_exc) = heav(t > tstart_exc + t_run_exc) * (-1)
- oninh(t, tst_oninh) = heav(t >= tst_oninh) * 1
- offinh(t, t_r_offinh, tst_oninh) = heav(t > tst_oninh + t_r_offinh) * (-1)
- i1(t, i_stim1, t_start) = heav(t >= t_start) * i_stim1
- i2(t, i_stim1, t_run, t_start) = heav(t > t_start + t_run) * (-i_stim1)

Parameters
v = -70; w = 2.5e-05; vk = -90; vl = -70; vna = 45; gk = 20; gl = 1; gna = 20; v1 = -1.2; v2 = 18; v3 = -9; v4 = 10
phi = 0.25; cap = 2; betap = 15; gammap = -14; taup = 300; p = 0; gclc = 0; nz1 = 0; scale_exc = 0.1; tau_exc = 2; gexc_avg = 0.4; vexc = 0
tstart_exc = 0; t_run_exc = 100000; nz2 = 0; scale_inh = 0.1; tau_inh = 10; ginh_avg = 1; tst_oninh = 0; t_r_offinh = 100000; idc = 0; i_stim1 = 0; t_start = 0; t_run = 100000
bicarb = 1; f = 96485; r = 8.3; tem = 310; clo = 120; cli = 6; gkcc2 = 0.7; shape = 3; ra = 0.0063; betay = 0; gammay = 5; tauy = 100
gadapt = 3; y = 0; gexc = 0; ginh = 0